Organism: Lactobacillus helveticus DPC 4571
Source: RegPrecise 3
Regulator type: RNA regulatory element
Size: 2 genes in 1 operons
Method: comparative genomics reconstruction; positions are relative to the first gene's start codon

Regulated operons:
Operon rplM-rpsI
  Element: GTATGTTTGTCCACG... at -69 (score 46.6)
  rplM (lhv_0343): LSU ribosomal protein L13p (L13Ae)
  rpsI (lhv_0344): SSU ribosomal protein S9p (S16e)

Regulon: L13_leader regulon
Biological process: Ribosome biogenesis
Regulator family: RF00555
Regulog: L13_leader - Lactobacillaceae
